glucosylglycerate phosphorylase
EC 2.4.1.352
Class: Transferases > Glycosyltransferases > Hexosyltransferases
Systematic name: 2-O-(alpha-D-glucopyranosyl)-D-glycerate:phosphate alpha-D-glucosyltransferase (configuration-retaining)

Reaction
  2-O-(alpha-D-glucopyranosyl)-D-glycerate + phosphate = alpha-D-glucopyranose 1-phosphate + D-glycerate

Reactions in KEGG
  2-O-(alpha-D-Glucopyranosyl)-D-glycerate + Orthophosphate <=> D-Glucose 1-phosphate + D-Glycerate (R11959)

Substrates
  2-O-(alpha-D-glucopyranosyl)-D-glycerate; phosphate

Products
  alpha-D-glucopyranose 1-phosphate; D-glycerate

Comment
  The enzyme has been characterized from the bacterium Meiothermus silvanus.

Orthologs
  glucosylglycerate phosphorylase (K22597): E. coli ycjM

History
  EC 2.4.1.352 created 2018

References
  Franceus J et al. Glucosylglycerate Phosphorylase, an Enzyme with Novel Specificity Involved in Compatible Solute Metabolism. Appl Environ Microbiol 83:e01434-17 (2017) PMID:28754708
